Slc25a43 (MGI:MGI:2684854)
Organism: Mus musculus
Type: Gene Ontology causal activity model

Other statements:
- Slc25a43 (located in mitochondrion) [high throughput direct assay: PMID 18614015]